A biochemical reaction

Equation
alpha-Pinene + Oxygen + 2 H+ + 2 e- <=> Pinocarveol + H2O

Compounds
- H2O (C00001, H2O)
- Oxygen (C00007, O2)
- H+ (C00080, H)
- e- (C05359)
- alpha-Pinene (C09880, C10H16)
- Pinocarveol (C11941, C10H16O)

Substrate-product pairs
- alpha-Pinene / Pinocarveol (RC01508)

Pathways
- Pinene, camphor and geraniol degradation (map00907)

Name of this reaction: alpha-pinene monooxygenase
KEGG reaction R06404

Enzymes
- (EC 1.14.-.-)
